Organism: Bacillus subtilis 168
Source: SubtiWiki functional category

Genes and their functions:
- cotE (BSU_17030): assembly of the outer spore coat
   product: spore coat morphogenetic protein
   reaction: assembly of the cotC-cotU complex [PMID 20023017, 18065538]
   localization: encircles the forespore with a biased accumulation on the mother cell-proximal face of the forespore [PMID 23267091, 22463703]; outer spore coat, localization depends on spoIVA [PMID 22773792, 22171814]
- cotM (BSU_17970): resistance of the spore
   product: spore coat protein (outer)
   localization: outer spore coat, localization depends on cotE [PMID 22171814]
- cotO (BSU_11730): controls assembly of the coat layers and coat surface topography
   product: spore coat morphogenetic protein
   reaction: necessary for proper encasement of the spore by the crust [PMID 30582883]
   localization: outer spore coat, localization depends on cotE [PMID 22171814]
- yheD (BSU_09770): protection of the spore
   product: ATP-binding spore coat protein
   localization: spore coat (basement), localization depends on spoIVA [PMID 22171814]
- yhjR (BSU_10610): protection of the spore
   product: spore coat protein
   localization: inner spore coat, localization depends on safA [PMID 22171814]
- yknT (BSU_14250): protection of the spore
   product: spore coat protein
   localization: outer spore coat, localization depends on cotE [PMID 22171814]
- yncD (BSU_17640): protection of the spore
   product: spore coat alanine racemase
   EC: 5.1.1.1
   reaction: L-alanine => D-alanine (according to UniProt)
   cofactors: PLP (according to UniProt)
   localization: outer spore coat, localization depends on cotE [PMID 22171814]

The category is: Class II

Parent categories: Lifestyles > Sporulation > Sporulation proteins > Spore coat proteins
